# Interferon-λ receptor 1
Class: catalytic receptor
Family: IL-10 receptor family
Subunits: Interferon-λ receptor subunit 1|Interleukin 10 receptor, β subunit

Ligands:
Endogenous: IFN-λ1 [IFNL1] (agonist; human)
Endogenous: IFN-λ2 [IFNL2] (agonist; human)
Endogenous: IFN-λ3 [IFNL3] (agonist; human)